Pathway: malonyl-CoA biosynthesis
Organism: Picosynechococcus sp. (strain ATCC 27264 / PCC 7002 / PR-6) (Agmenellum quadruplicatum)

Class: Lipid metabolism

Sub-pathway: malonyl-CoA from acetyl-CoA
Step 1 of 1: Acetyl-coenzyme A carboxylase carboxyl transferase subunit alpha, gene accA (SYNPCC7002_A2443), UniProt B1XK66, EC 2.1.3.15
  N(6)-carboxybiotinyl-L-lysyl-[protein] + acetyl-CoA = N(6)-biotinyl-L-lysyl-[protein] + malonyl-CoA [RHEA:54728]
  Location: Cytoplasm
  Function: Component of the acetyl coenzyme A carboxylase (ACC) complex. First, biotin carboxylase catalyzes the carboxylation of biotin on its carrier protein (BCCP) and then the CO(2) group is transferred by the carboxyltransferase to acetyl-CoA to form malonyl-CoA.
  Evidence for the pathway: by sequence model
Step 1 of 1: Acetyl-coenzyme A carboxylase carboxyl transferase subunit beta, gene accD (SYNPCC7002_A0058), UniProt B1XKV6, EC 2.1.3.15
  N(6)-carboxybiotinyl-L-lysyl-[protein] + acetyl-CoA = N(6)-biotinyl-L-lysyl-[protein] + malonyl-CoA [RHEA:54728]
  Cofactors: Zn(2+)
  Location: Cytoplasm
  Function: Component of the acetyl coenzyme A carboxylase (ACC) complex. Biotin carboxylase (BC) catalyzes the carboxylation of biotin on its carrier protein (BCCP) and then the CO(2) group is transferred by the transcarboxylase to acetyl-CoA to form malonyl-CoA.
  Evidence for the pathway: by sequence model
